# CopR - Streptococcaceae

Organism: Streptococcaceae
Source: RegPrecise 3
Regulator type: Transcription factor
Regulation mode: repressor
Genomes: Streptococcus pyogenes M1 GAS (3 genes); Streptococcus pneumoniae TIGR4 (3 genes); Streptococcus agalactiae 2603V/R (3 genes); Streptococcus mutans UA159 (3 genes); Streptococcus uberis 0140J (3 genes); Lactococcus lactis subsp. cremoris SK11 (10 genes); Lactococcus lactis subsp. lactis Il1403 (10 genes); Streptococcus thermophilus CNRZ1066 (3 genes); Streptococcus mitis B6 (3 genes); Streptococcus sanguinis SK36 (3 genes); Streptococcus suis 05ZYH33 (3 genes); Streptococcus gordonii str. Challis substr. CH1 (6 genes); Streptococcus dysgalactiae subsp. equisimilis GGS_124 (4 genes); Streptococcus equi subsp. zooepidemicus MGCS10565 (2 genes); Streptococcus gallolyticus UCN34 (3 genes)
Most common sites: TAATTGACAAATGTAGATTT, TTATTTACAAATGTAGTTAA, TAGTTTACAAGTGTAAATTT, TCGTTTACAATTGTAAACAT, ATGTTTACATGTGTAAATTT, TAATTTACAAACGTAAATAT

Regulated gene orthologs, most conserved first:
- copR (Copper transport transcriptional regulator CopR, CopY family): 15 of 15 genomes (SPy1717, SP_0727, SAG0384, SMU.424, SUB1464, LACR_0889, L45109, str1586, smi_1434, SSA_0139, SSU05_0113, SGO_1935, SDEG_1771, Sez_0447, GALLO_0378)
- copA (Copper-translocating P-type ATPase (EC 3.6.3.4)): 14 of 15 genomes (SPy1715, SP_0729, SAG0385, SMU.426, SUB1463, LACR_0891, L45966, str1585, smi_1432, SSA_0140, SGO_1934, SDEG_1770, Sez_0448, GALLO_0379)
- copZ (Copper chaperone): 12 of 15 genomes (SPy1714, SAG0386, SMU.427, SUB1462, LACR_0890, L45583, str1584, SSA_0141, SSU05_0115, SGO_1933, SDEG_1769, GALLO_0380)
- copA2 (Copper-exporting ATPase (EC 3.6.3.4)): 3 of 15 genomes (SP_0728, smi_1433, SGO_0290)
- copB (Copper-translocating P-type ATPase (EC 3.6.3.4)): 2 of 15 genomes (LACR_0920, L70979)
- cinD (Copper-induced nitroreductase): 2 of 15 genomes (LACR_2184, L174788)
- yahC (Hypothetical protein): 2 of 15 genomes (LACR_0072, L200005)
- yahD (Copper-inducible alpha/beta serine hydrolase): 2 of 15 genomes (LACR_0073, L79507)
- yaiA (Glyoxalase family protein): 2 of 15 genomes (LACR_0074, L80191)
- yaiB (Hypothetical protein): 2 of 15 genomes (LACR_0075, L81206)
- ydiD (FMN-dependent NADH-azoreductase): 2 of 15 genomes (LACR_0427, L186107)
- SSU05_0114 (Hypothetical protein): 1 of 15 genomes (SSU05_0114)
- copX (Truncated copper chaperone): 1 of 15 genomes (SDEG_1768)

Biological process: Copper homeostasis
Effector: Copper ion, (Cu2+)
Regulator family: CopY
